Macrophage Polarization in Atherosclerosis
Macrophage Polarization in Atherosclerosis. Sahar Eshghjoo, et al. Genes (Basel). 2022 May;13(5):756. PMC9142092, F1

Canonical M1 and M2 polarization of Macs. Under a range of polarization signals, naïve Macs are polarized toward M1-like (LPS, IFN-γ skews) or M2-like (IL-4, IL-13 skews) Macs. There are several surfaces, intracellular or intranuclear markers for the detection of Mac phenotypes. Other than recognition markers, some specific pathways are upregulated or downregulated in M1 and M2 Macs. For example, glycolysis, pentose phosphate pathway, and fatty acid synthesis are upregulated in M1 Macs, while oxidative phosphorylation and β-oxidation pathways are upregulated in M2 Macs.

Automatic matches of the figure's words to Mus musculus gene names (unchecked): Cd38, Pt, fa
